Organism: Homo sapiens
Source: PhosphoSitePlus regulatory sites

Modified sites with a known effect (1):
- T507 phosphorylation: TKADFDNtVAIHPTS | domain Pyr_redox_dim | function: enzymatic activity, induced | process: carcinogenesis, induced; apoptosis, inhibited | note: ROS level maintenance | PMID 31530934

Protein: GSR (glutathione-disulfide reductase)
Protein type: EC 1.8.1.7; Other Amino Acids Metabolism - glutathione; Oxidoreductase
UniProt: P00390
